Organism: Rattus norvegicus
Source: CORUM 5.0

Subunits:
1. Adora2a
2. Cnr1

Complex: Adora2a-Cnr1 complex